Protein: Sh3gl1 (SH3-domain GRB2-like 1)
Species: Mus musculus
Database: PhosphoSitePlus regulatory sites
Protein type: Oncoprotein; Vesicle
UniProt: Q62419

Modified sites with a known effect (1):
- Y315 phosphorylation: QPSCKALyDFEPEND | domain SH3_1 | process: carcinogenesis, induced; cell motility, induced; transcription, altered; endocytosis, inhibited | note: induces surface expression of MT1-MMP by inhibiting its endocytosis | PMID 23255596
